Aggrecan core protein (gene ACAN, UniProt P13608, BMDBP02060)

Organism: Bos taurus
Type: enzyme
General function: Cell wall/membrane/envelope biogenesis
Specific function: This proteoglycan is a major component of extracellular matrix of cartilagenous tissues. A major function of this protein is to resist compression in cartilage. It binds avidly to hyaluronic acid via an N-terminal globular region. May play a regulatory role in the matrix assembly of the cartilage.

Associated metabolites:
Sucrose; Hyaluronic acid; Hyaluronan